Pathway figure: SARS-CoV-2 Nsp6-mediated disruption of glycolysis
Paper: SARS-CoV-2 Nsp6 damages Drosophila heart and mouse cardiomyocytes through MGA/MAX complex-mediated increased glycolysis. Jun-yi Zhu, et al. Commun Biol. 2022;5:1039. PMC9523645, F7
Candidate Drosophila melanogaster genes, from OCR of the figure and alias matching: Myc, Max, Hex-A, Hex-C, Pgi
Candidate Homo sapiens genes, from OCR of the figure and alias matching: TFDP1, MGA, PCGF6, MYC, MAX, HEXA, GCK
Candidate Mus musculus genes, from OCR of the figure and alias matching: Tfdp1, Mga, Pcgf6, Myc, Max, Hexa, Gck, oh

Caption: Graphic depiction of proposed model by which SARS-CoV-2 Nsp6 disrupts the MGA/MAX:MYC/MAX balance thereby increasing glycolysis pathway activity, which in turn leads to heart failure and potentially facilitates virus replication. The model also indicates where 2-deoxy-D-glucose (2DG) might intervene and inhibit the Nsp6-glycolysis-induced cardiac phenotype. MGA MAX gene-associated protein, MAX MYC-associated factor X, MYC MYC proto-oncogene, basic helix-loop-helix (BHLH) transcription factor, PCGF6 Polycomb group ring finger 6, ROS reactive oxygen species, TCA cycle tricarboxylic acid cycle (a.k.a. Krebs cycle), TFDP1 Transcription factor Dp-1, Hex-A/Hex-C Hexokinase-A/-C, Phosphoglucose isomerase (Pgi).
